A lipid-related gene of Mus musculus (LIPID MAPS Proteome Database).

EC Number: 1.11.1.12
Summary: This gene encodes a member of the glutathione peroxidase protein family. Glutathione peroxidase catalyzes the reduction of hydrogen peroxide, organic hydroperoxide, and lipid peroxides by reduced glutathione and functions in the protection of cells against oxidative damage. Plasma glutathione peroxidase has been shown to be a selenium-containing enzyme and the UGA codon is translated into a selenocysteine. A similar protein in rat has been identified as a moonlighting protein based on its ability to serve dual functions as a peroxidase as well as a structural protein in mature spermatozoa. Disruption of this gene in spermatocytes is associated with male infertility. Alternative splicing results in multiple transcript variants. Two pseudogenes of this gene have been defined on chromosomes 10 and 17. [provided by RefSeq, Jan 2014]
Catalytic Activity: 2 glutathione + a lipid hydroperoxide = glutathione disulfide + lipid + 2 H(2)O.
Disruption Phenotype: Embryonic lethality. The embryos die after about 7.5 days of development. Causes neurodegeneration. Selective disruption of isoform mitochondrial causes sperm abnormalities and male infertility. {ECO:0000269 PubMed:18762024, ECO:0000269 PubMed:19417079}.
Function: Protects cells against membrane lipid peroxidation and cell death. Isoform mitochondrial is required for normal sperm development and male fertility. Could play a major role in protecting mammals from the toxicity of ingested lipid hydroperoxides. Essential for embryonic development. Protects from radiation and oxidative damage. {ECO:0000269 PubMed:12566075, ECO:0000269 PubMed:18762024, ECO:0000269 PubMed:19417079}.
Similarity: Belongs to the glutathione peroxidase family. {ECO:0000305}.
Subcellular Location: Mitochondrion. Cytoplasm.
Subunit: Monomer. {ECO:0000250}.
Tissue Specificity: Detected in testis and sperm midpiece (at protein level). Present primarily in testis. {ECO:0000269 PubMed:19417079}.
GO function: glutathione peroxidase activity (IDA); phospholipid-hydroperoxide glutathione peroxidase activity (IEA)
GO process: chromatin organization (IDA); multicellular organismal development (IEA); response to oxidative stress (IEA); spermatogenesis (IDA)
GO component: cytosol (IDA); mitochondrial inner membrane (IDA); mitochondrion (IDA); nuclear envelope (IDA); nucleus (IDA)
Domains: Glutathione peroxidase; Glutathione peroxidase active site; Glutathione peroxidase conserved site; Thioredoxin-like fold

This is Gpx4, glutathione peroxidase 4 (Mus musculus).